A drug

## Properties
- Formula: C6488H10002N1744O2013S52
- Exact mass: 146217.9379
- Mol weight: 146308.80
- Type: Peptide Monoclonal antibody
- Sequence: (Heavy chain) QVQLVQSGAE VKKPGASVKV SCKASGYTFT DYTIHWVRQA TGQGLEWMGW IYPLRGSINY AQKFQGRVTM TADKSISTVY MELSSLRSED TAVYFCARHG AYYSNAFDYW GQGTLVTVSS ASTKGPSVFP LAPCSRSTSE STAALGCLVK DYFPEPVTVS WNSGALTSGV HTFPAVLQSS GLYSLSSVVT VPSSNFGTQT YTCNVDHKPS NTKVDKTVER KCCVECPPCP APPVAGPSVF LFPPKPKDTL MISRTPEVTC VVVDVSHEDP EVQFNWYVDG VEVHNAKTKP REEQFNSTFR VVSVLTVVHQ DWLNGKEYKC KVSNKGLPAP IEKTISKTKG QPREPQVYTL PPSREEMTKN QVSLTCLVKG FYPSDIAVEW ESNGQPENNY KTTPPMLDSD GSFFLYSKLT VDKSRWQQGN VFSCSVMHEA LHNHYTQKSL SLSPGK (Light chain) EIVMTQSPAT LSVSPGERAT LSCRASESVD NDGIRFLHWY QQKPGQAPRL LIYRASTRAT GIPARFSGSG SRTEFTLTIS SLQSEDFAVY YCQQSNKDPY TFGGGTKVEI KRTVAAPSVF IFPPSDEQLK SGTASVVCLL NNFYPREAKV QWKVDNALQS GNSQESVTEQ DSKDSTYSLS STLTLSKADY EKHKVYACEV THQGLSSPVT KSFNRGEC (Disulfide bridge: H22-H96, H134-L218, H147-H203, H222-H'222, H223-H'223, H226-H'226, H229-H'229, H260-H320, H366-H424, H'22-H'96, H'134-L'218, H'147-H'203, H'260-H'320, H'366-H'424, L23-L92, L138-L198, L'23-L'92, L'138-L'198)

## Efficacy
- Autoimmune disease treatment

## Diseases
- Primary immunoglobulin A nephropathy

## Targets
- TNFSF13 (APRIL, CD256)

## Pathways of the targets
- Cytokine-cytokine receptor interaction (hsa04060)
- Intestinal immune network for IgA production (hsa04672)

## Networks
- TNF signaling (nt06516)

Name of this drug: Sibeprenlimab (USAN/INN)
KEGG drug D12374
Also called: Sibeprenlimab (genetical recombination) (JAN); Sibeprenlimab-szsi; Voyxact (TN)

## Classification
- Anatomical Therapeutic Chemical (ATC) classification > L ANTINEOPLASTIC AND IMMUNOMODULATING AGENTS > L04 IMMUNOSUPPRESSANTS > L04A IMMUNOSUPPRESSANTS > L04AG Monoclonal antibodies > L04AG18 Sibeprenlimab
- Target-based classification of drugs > Signaling molecules and receptors > Cytokines > Tumor necrosis factors > TNFSF13 (APRIL, CD256)
- New drug approvals in the USA [br08319.html] > New molecular entities and new therapeutic biological products
- New drug approvals in the USA, Europe and Japan [br08328.html] > Approval dates by FDA, EMA and PMDA

## Comment
- Treatment of IgA nephropathy (IgAN)
- ATC code: L04AG18
- Product: D12374<US>

## Cross-references
- CAS: 2382896-07-1
- PubChem: 497620787
- » Japanese version   » Back
